# (Gal)7 (GlcNAc)7 (Man)3 (Neu5Ac)1 (Asn)1
KEGG glycan G04079

[Properties]
Mass: 3335 (Asn)
Composition: (Gal)7 (GlcNAc)7 (Man)3 (Neu5Ac)1 (Asn)1

[Cross-references]
CCSD
GlyTouCan: G46779HA
JCGGDB: JCGG-STR026470
